Enzyme: Hck
Organism: Mus musculus
Source: iPTMnet
Note: the organism is that of the substrates

Substrates (phosphorylation sites) (1):
- Hck (Hck proto-oncogene, Src family tyrosine kinase): Y409 (UniProt); Y50 (UniProt); PMID 10934191
